Type: complex
Organism: Homo sapiens

Curated causal relations that act on it:
- COG1 (Conserved oligomeric Golgi complex subunit 1) is a component of [this complex].
  Evidence (PMID 31381138; Homo sapiens): The conserved oligomeric Golgi (COG) complex, a multisubunit tethering complex of the CATCHR (complexes associated with tethering containing helical rods) family, controls membrane trafficking and ensures Golgi homeostasis by orchestrating retrograde vesicle targeting within the Golgi. In humans, COG defects lead to severe multisystemic diseases known as COG-congenital disorders of glycosylation (COG-CDG). The COG complex both physically and functionally interacts with all classes of molecules maintaining intra-Golgi trafficking, namely SNAREs, SNARE-interacting proteins, Rabs, coiled-coil tethers, and vesicular coats.
- COG2 (Conserved oligomeric Golgi complex subunit 2) is a component of [this complex].
  Evidence (PMID 31381138; Homo sapiens): The conserved oligomeric Golgi (COG) complex, a multisubunit tethering complex of the CATCHR (complexes associated with tethering containing helical rods) family, controls membrane trafficking and ensures Golgi homeostasis by orchestrating retrograde vesicle targeting within the Golgi. In humans, COG defects lead to severe multisystemic diseases known as COG-congenital disorders of glycosylation (COG-CDG). The COG complex both physically and functionally interacts with all classes of molecules maintaining intra-Golgi trafficking, namely SNAREs, SNARE-interacting proteins, Rabs, coiled-coil tethers, and vesicular coats.
- COG3 (Conserved oligomeric Golgi complex subunit 3) is a component of [this complex].
  Evidence (PMID 31381138; Homo sapiens): The conserved oligomeric Golgi (COG) complex, a multisubunit tethering complex of the CATCHR (complexes associated with tethering containing helical rods) family, controls membrane trafficking and ensures Golgi homeostasis by orchestrating retrograde vesicle targeting within the Golgi. In humans, COG defects lead to severe multisystemic diseases known as COG-congenital disorders of glycosylation (COG-CDG). The COG complex both physically and functionally interacts with all classes of molecules maintaining intra-Golgi trafficking, namely SNAREs, SNARE-interacting proteins, Rabs, coiled-coil tethers, and vesicular coats.
- COG4 (Conserved oligomeric Golgi complex subunit 4) is a component of [this complex].
  Evidence (PMID 31381138; Homo sapiens): The conserved oligomeric Golgi (COG) complex, a multisubunit tethering complex of the CATCHR (complexes associated with tethering containing helical rods) family, controls membrane trafficking and ensures Golgi homeostasis by orchestrating retrograde vesicle targeting within the Golgi. In humans, COG defects lead to severe multisystemic diseases known as COG-congenital disorders of glycosylation (COG-CDG). The COG complex both physically and functionally interacts with all classes of molecules maintaining intra-Golgi trafficking, namely SNAREs, SNARE-interacting proteins, Rabs, coiled-coil tethers, and vesicular coats.
- COG5 (Conserved oligomeric Golgi complex subunit 5) is a component of [this complex].
  Evidence (PMID 31381138; Homo sapiens): The conserved oligomeric Golgi (COG) complex, a multisubunit tethering complex of the CATCHR (complexes associated with tethering containing helical rods) family, controls membrane trafficking and ensures Golgi homeostasis by orchestrating retrograde vesicle targeting within the Golgi. In humans, COG defects lead to severe multisystemic diseases known as COG-congenital disorders of glycosylation (COG-CDG). The COG complex both physically and functionally interacts with all classes of molecules maintaining intra-Golgi trafficking, namely SNAREs, SNARE-interacting proteins, Rabs, coiled-coil tethers, and vesicular coats.
- COG6 (Conserved oligomeric Golgi complex subunit 6) is a component of [this complex].
  Evidence (PMID 31381138; Homo sapiens): The conserved oligomeric Golgi (COG) complex, a multisubunit tethering complex of the CATCHR (complexes associated with tethering containing helical rods) family, controls membrane trafficking and ensures Golgi homeostasis by orchestrating retrograde vesicle targeting within the Golgi. In humans, COG defects lead to severe multisystemic diseases known as COG-congenital disorders of glycosylation (COG-CDG). The COG complex both physically and functionally interacts with all classes of molecules maintaining intra-Golgi trafficking, namely SNAREs, SNARE-interacting proteins, Rabs, coiled-coil tethers, and vesicular coats.
- COG7 (Conserved oligomeric Golgi complex subunit 7) is a component of [this complex].
  Evidence (PMID 31381138; Homo sapiens): The conserved oligomeric Golgi (COG) complex, a multisubunit tethering complex of the CATCHR (complexes associated with tethering containing helical rods) family, controls membrane trafficking and ensures Golgi homeostasis by orchestrating retrograde vesicle targeting within the Golgi. In humans, COG defects lead to severe multisystemic diseases known as COG-congenital disorders of glycosylation (COG-CDG). The COG complex both physically and functionally interacts with all classes of molecules maintaining intra-Golgi trafficking, namely SNAREs, SNARE-interacting proteins, Rabs, coiled-coil tethers, and vesicular coats.
- COG8 (Conserved oligomeric Golgi complex subunit 8) is a component of [this complex].
  Evidence (PMID 31381138; Homo sapiens): The conserved oligomeric Golgi (COG) complex, a multisubunit tethering complex of the CATCHR (complexes associated with tethering containing helical rods) family, controls membrane trafficking and ensures Golgi homeostasis by orchestrating retrograde vesicle targeting within the Golgi. In humans, COG defects lead to severe multisystemic diseases known as COG-congenital disorders of glycosylation (COG-CDG). The COG complex both physically and functionally interacts with all classes of molecules maintaining intra-Golgi trafficking, namely SNAREs, SNARE-interacting proteins, Rabs, coiled-coil tethers, and vesicular coats.

Regulated entity: COG tethering complex
Identifier: SIGNOR-C576
Members: COG7, COG2, COG1, COG3, COG8, COG4, COG5, COG6